Protein: EIF4EBP1 (eukaryotic translation initiation factor 4E binding protein 1)
Species: Homo sapiens
Database: PhosphoSitePlus regulatory sites
Protein type: Translation; Translation initiation
UniProt: Q13541

Modified sites with a known effect (8):
- T37 phosphorylation: PPGDYSTtPGGTLFS | domain eIF_4EBP | function: molecular association, regulation; activity, inhibited; phosphorylation | process: carcinogenesis, induced; carcinogenesis, inhibited; cell growth, inhibited; transcription, altered; signaling pathway regulation; translation, altered; cell growth, induced; apoptosis, inhibited; autophagy, inhibited; translation, induced | protein binding: 4E-BP1 (disrupted); mTOR (disrupted); EIF4E (disrupted) | note: induces selective tRNA expression | PMID 12588975; 15051500; 19036825; 21602434; 21734039; 21750219; 21914810; 22071574; 23542178; 23584478; 24247720; 32094692; 33191406; 34336098; 34546793; 34673774; 35626002; 35864174; 36652560; 37264081; 37747887; 38191669; 9465032
- T41 phosphorylation: YSTTPGGtLFSTTPG | domain eIF_4EBP | function: phosphorylation | process: cell growth, induced; translation, induced | protein binding: EIF4E (disrupted) | note: T41 and T50 act as priming sites for T37/46; T41A and T50A  mutants inhibited tumor growth and showed more cap-binding. | PMID 23584478; 24247720
- T46 phosphorylation: GGTLFSTtPGGTRII | domain eIF_4EBP | function: molecular association, regulation; activity, inhibited; phosphorylation | process: carcinogenesis, induced; carcinogenesis, inhibited; cell growth, inhibited; transcription, altered; signaling pathway regulation; translation, altered; autophagy, induced; cell growth, induced; apoptosis, inhibited; autophagy, inhibited; translation, induced | protein binding: 4E-BP1 (disrupted); mTOR (disrupted); EIF4E (disrupted) | note: induces selective tRNA expression | PMID 11799119; 12588975; 15051500; 19036825; 21602434; 21734039; 21750219; 21914810; 22071574; 23542178; 23584478; 24247720; 25361081; 32094692; 33191406; 34546793; 34673774; 35626002; 35864174; 36652560; 36882522; 37264081; 37747887; 38191669; 9465032
- T50 phosphorylation: FSTTPGGtRIIYDRK | domain eIF_4EBP | function: phosphorylation | process: cell growth, induced; translation, induced | protein binding: EIF4E (disrupted) | note: T41 and T50 act as priming sites for T37/46; T41A and T50A  mutants inhibited tumor growth and showed more cap-binding. | PMID 23584478; 24247720
- S65 phosphorylation: FLMECRNsPVTKTPP | domain eIF_4EBP | function: molecular association, regulation; protein conformation; activity, inhibited; phosphorylation | process: carcinogenesis, induced; cell growth, inhibited; translation, altered; cell growth, induced; apoptosis, inhibited; autophagy, inhibited; translation, induced; translation, inhibited | protein binding: mTOR (disrupted); EIF4E (disrupted) | PMID 11553333; 15051500; 20880835; 21734039; 21914810; 22071574; 24247720; 25702871; 27065332; 33191406; 33219302; 34546793; 35626002; 37747887
- T70 phosphorylation: RNSPVTKtPPRDLPT | domain eIF_4EBP | function: molecular association, regulation; protein conformation; activity, inhibited; phosphorylation | process: cell cycle regulation; carcinogenesis, induced; cell motility, induced; transcription, altered; translation, altered; cell growth, induced; autophagy, inhibited; translation, induced; translation, inhibited | protein binding: 4E-BP1 (disrupted); EIF4E (disrupted) | PMID 11410517; 11553333; 12588975; 15051500; 24247720; 25702871; 26170285; 27065332; 33191406; 33658337; 35626002; 37747887
- S83 phosphorylation: PTIPGVTsPSSDEPP | domain eIF_4EBP | function: intracellular localization | process: carcinogenesis, induced | note: colocalizes with centrosomes during mitosis, cell transformation | PMID 27402756
- S112 phosphorylation: KRAGGEEsQFEMDI_ | domain eIF_4EBP | function: molecular association, regulation; phosphorylation | protein binding: EIF4E (disrupted) | note: Deletion of (QFEMDI) sequence affected phosphorlation of multiple phosphorylation sites. ; S111 did not affect binding to EIF4E. | PMID 12588975
